MNXR117069: rhodovibrin 3,4-desaturase

Reaction: a reduced two electron carrier (MNXM36) + Hydroxyspirilloxanthin (MNXM5789) = Rhodovibrin (MNXM5919) + Acceptor (MNXM8975)
Not balanced or not checked.

The same reaction in each source database:
- MetaCyc RXN-11650: rhodovibrin + an oxidized electron carrier => hydroxyspirilloxanthin + a reduced two electron carrier
- ModelSEED rxn22019 (rhodovibrin 3,4-desaturase; RXN-11650.c): Rhodovibrin + Acceptor = Hydroxyspirilloxanthin + Donor-H2
